Schematic representations of protein S-acyl transferases and their salient protein features

Organism: Plasmodium falciparum 3D7
Source: Malaria Parasite Metabolic Pathways (MPMP)

Category: Biochemistry > Post-translational - Single amino acid modification

Proteins in the map:
- PfDHHC1 (EC 2.3.1.225): PF3D7_0303400 (palmitoyltransferase)
- PfDHHC10 (EC 2.3.1.-): PF3D7_1027900 (palmitoyltransferase, putative)
- PfDHHC11 (EC 2.3.1.-): PF3D7_0215900 (palmitoyltransferase, putative)
- PfDHHC12 (EC 2.3.1.225): PF3D7_0202900 (palmitoyltransferase, putative)
- PfDHHC2 (EC 2.3.1.-): PF3D7_0609800 (palmitoyltransferase, putative)
- PfDHHC3 (EC 2.3.1.-): PF3D7_1121000 (palmitoyltransferase DHHC3)
- PfDHHC4 (EC 2.3.1.-): PF3D7_0714300 (palmitoyltransferase, putative)
- PfDHHC5 (EC 2.3.1.-): PF3D7_1322500 (palmitoyltransferase DHHC5)
- PfDHHC6 (EC 2.3.1.-): PF3D7_0932500 (palmitoyltransferase, putative)
- PfDHHC7 (EC 2.3.1.-): PF3D7_0528400 (palmitoyltransferase)
- PfDHHC8 (EC 2.3.1.-): PF3D7_1321400 (palmitoyltransferase, putative)
- PfDHHC9 (EC 2.3.1.225): PF3D7_1115900 (palmitoyltransferase DHHC9)
